Candidate Homo sapiens genes, from OCR of the figure and alias matching: PDC, TLR7, TLR8, TLR9, IRF5, TNFAIP3, TRAF6, TNIP1, IRF7

Caption: Multiple genes involved in interferon production and regulation are associated with risk for lupus. Shown are components of the signal transduction pathway from TLR stimulation by nucleic acids to IFN production. Genes that have been associated with risk for lupus are marked (*). IFN: interferon, IRAK: interleukin-1 receptor-associated kinase, IRF: interferon regulatory factor, MyD88: myeloid differentiation primary response gene 88, OPN: osteopontin, pDC: plasmacytoid dendritic cell, TLR: toll-like receptor, TNFAIP3: tumor necrosis factor alpha induced protein 3, TNIP1: TNFAIP3 interacting protein 1, and TRAF6: tumor necrosis factor receptor-associated factor 6.
Paper: Interferon Alpha in Systemic Lupus Erythematosus. Timothy B. Niewold, et al. J Biomed Biotechnol. 2010;2010:948364. PMC2896914, F2
Pathway figure: Multiple genes involved in interferon production and regulation are associated with risk for lupus
